MAL11 (SGD:S000003521)
GO-CAM causal activity model. Organism: Saccharomyces cerevisiae S288C.

Annotated activities:
- MAL11 has alpha-glucoside:proton symporter activity [direct assay: PMID 12702465]
- MAL11 has maltose:proton symporter activity [mutant phenotype: PMID 1999393]
- MAL11 acts in maltose transport [mutant phenotype: PMID 8594329]
- MAL11 acts in disaccharide catabolic process [mutant phenotype: PMID 20562106]
- MAL11 acts in trehalose transport [direct assay: PMID 12702465]
- MAL11 has trehalose transmembrane transporter activity [direct assay: PMID 12702465]